Protein: Rigi (RNA sensor RIG-I)
Organism: Mus musculus
Source: PhosphoSitePlus regulatory sites
Protein type: EC 3.6.4.13; Hydrolase
UniProt: Q6Q899

Modified sites with a known effect (2):
- K18 monomethylation: AFRDYIKkILDPTYI | domain CARD_2 | function: molecular association, regulation | process: carcinogenesis, induced; signaling pathway regulation | protein binding: AMPKA1 (induced); STAT3 (disrupted) | note: RIGI demethylation inhibited IL-6-STAT3 signaling; demethylation of RIG-I to enhances RIGI-STAT3 association;  JMJD4 and RIGI co-operatively inhibit DEN-induced hepatocarcinogenesis and steatosis;  methylated RIG-I associates with AMPKA1 to inhibit HMGCR phosphorylation  and promote cholesterol synthesis and NAFLD progression | PMID 36333807
- K146 monomethylation: IRQIRDTkGRMAGAE | domain CARD_2 | function: molecular association, regulation | process: carcinogenesis, induced; signaling pathway regulation | protein binding: AMPKA1 (induced); STAT3 (disrupted) | note: RIGI demethylation inhibited IL-6-STAT3 signaling; demethylation of RIG-I to enhances RIGI-STAT3 association;  JMJD4 and RIGI co-operatively inhibit DEN-induced hepatocarcinogenesis and steatosis;  methylated RIG-I associates with AMPKA1 to inhibit HMGCR phosphorylation  and promote cholesterol synthesis and NAFLD progression | PMID 36333807
